tazemetostat
Homo sapiens, Comparative Toxicogenomics Database, MeSH C000593333

Effects on cell and tissue processes:
- KEAP1 protein promotes the reaction [tazemetostat promotes the reaction [IFNG protein results in increased peptide antigen assembly with MHC class II protein complex]], in HeLa Cells (PMID 30021835)
- tazemetostat promotes the reaction [IFNG protein results in increased peptide antigen assembly with MHC class II protein complex], in HeLa Cells (PMID 30021835)
